A lipid-related gene of Mus musculus (LIPID MAPS Proteome Database).

GO function: ethanolamine-phosphate cytidylyltransferase activity (IEA)
GO process: biosynthetic process (IEA)
Domains: Cytidyltransferase-like domain; Rossmann-like alpha/beta/alpha sandwich fold

This is Pcyt2, phosphate cytidylyltransferase 2, ethanolamine (Mus musculus).